DPYD (Homo sapiens): relations recorded in Recon X
These relations were computed from reaction records, so a cited paper may support only one of the underlying steps.

DPYD catalyses a step that follows the step catalysed by PNP [PMID 1512248, 6087295, 8221682, 9305963, 11278417, 12849978]; SLC29A2 [PMID 1512248, 8221682, 12006583, 12838422]; TYMP [PMID 718961, 1512248, 1590793, 7028324, 7284378, 8221682 and 2 more]; UPP2 [PMID 1512248, 6087295, 7488099, 8083224, 8221682, 9305963 and 5 more].
DPYD catalyses a step that precedes the step catalysed by DPYS [PMID 1512248, 8083224, 8221682, 8973361, 9718352, 14705962]; DPYSL2 [PMID 1512248, 8221682, 8973361]; PNP [PMID 1512248, 6087295, 8221682, 9305963, 11278417, 12849978]; SLC29A2 [PMID 1512248, 8221682, 12006583, 12838422]; TYMP [PMID 718961, 1512248, 7028324, 8221682, 9693094]; UPP2 [PMID 1512248, 6087295, 7488099, 8221682, 9305963, 11278417 and 2 more].
DPYD controls consumption of 5,6-dihydrothymine [PMID 1512248, 8221682]; 5,6-dihydrouracil [PMID 1512248, 8221682]; thymine [PMID 1512248, 8083224, 8221682, 14705962]; uracil [PMID 1512248, 8083224, 8221682, 14705962].
DPYD controls production of 5,6-dihydrothymine [PMID 1512248, 8083224, 8221682, 14705962]; 5,6-dihydrouracil [PMID 1512248, 8083224, 8221682, 14705962]; thymine [PMID 1512248, 8221682]; uracil [PMID 1512248, 8221682].